Caption: (a) Synthetic route for DTTB. (b) Single-crystal X-ray structure of DTTB measured at 100 K and (c) its corresponding packing structure. Bond lengths and intermolecular distances are given in Å. Thermal ellipsoids are set at the 50% probability level. Hydrogen atoms in the packing structure are omitted for clarity. (d) Reaction pathway for the π-extension of DTTBvia sequential lithiation and Stille coupling reactions
Paper: A highly stable, planar thiophene-fused triarylborane as a new building block for semiconductor polymers. Yohei Adachi, et al. Chem Sci. 2026 May 26;17(27). PMC13227679, F2
Pathway figure: Highly stable, planar thiophene-fused triarylborane as a new building block for semiconductor polymers
